Operon: yadGH
Species: Escherichia coli K-12 MG1655
Database: RegulonDB 14.5
Location: 142779-144472, forward strand
Promoter sequences: the transcription start is the capital letter

Genes in order:
1. yadG (b0127): putative ABC transporter ATP-binding protein YadG
2. yadH (b0128): putative ABC transporter membrane subunit YadH

Transcription units:
- yadG, yadH. Weak evidence.
